EC 3.3.2.10, soluble epoxide hydrolase (SABIO-RK enzyme)
Other names: epoxide hydrolase; epoxide hydrase (ambiguous); epoxide hydratase (ambiguous); arene-oxide hydratase (ambiguous); aryl epoxide hydrase (ambiguous); trans-stilbene oxide hydrolase; sEH; cytosolic epoxide hydrolase
Class: Hydrolases > Acting on ether bonds > Ether hydrolases

Reactions measured:
- H2O + 9,10-Epoxystearic acid <-> 9,10-Dihydroxystearic acid
- H2O + trans-Stilbene oxide <-> 1,2-Diphenylethane-1,2-diol
- H2O + p-Nitrostyrene oxide <-> 1-(4-Nitrophenyl)ethane-1,2-diol
- H2O + trans-2-Methylstyrene 7,8-oxide <-> (1,2-Dihydroxypropyl) benzene
- H2O + Styrene oxide <-> 1-Phenyl-1,2-ethanediol
- H2O + cis-2-Methylstyrene 7,8-oxide <-> (1,2-Dihydroxypropyl) benzene
- H2O + cis-1,2-Dimethylstyrene 7,8-oxide <-> 2-Phenylpropane-1,2-diol
- H2O + trans-1,2-Dimethylstyrene 7,8-oxide <-> 2-Phenylpropane-1,2-diol
- H2O + 2,2-Dimethylstyrene 7,8-oxide <-> 2-Methyl-1-phenyl-1,2-propanediol
- H2O + 2-Benzyl-3-phenyloxirane <-> 1,3-Diphenyl-1,2-propanediol
- H2O + 9(10)-EpOME <-> 9,10-DHOME
- H2O + 12(13)-EpOME <-> 12,13-DHOME
- H2O + 8,9-EET <-> 8,9-DHET
- H2O + 11,12-EET <-> 11,12-DHET
- H2O + 14,15-EET <-> 14,15-DHET
- H2O + 3-Phenyl-cyano(6-methoxy-2-naphthalenyl)methyl ester-2-oxiraneacetic acid <-> Unknown